Reaction: 2 PMF [side 1] + succinate [side 1] = 2 PMF [side 2] + succinate [side 2]
Mass and charge balanced. Transport between compartments.

The same reaction in each source database:
- BiGG: 2 H+ [cytosol] + Succinate [cytosol] = 2 H+ [extracellular] + Succinate [extracellular]
- BiGG: 2 H+ [cytosol] + Succinate [cytosol] = 2 H+ [periplasm] + Succinate [periplasm]
- MetaCyc: 2 H+ [outside] + succinate [outside] <=> 2 H+ [inside] + succinate [inside]
- Rhea: succinate(in) + 2 H(+)(in) = succinate(out) + 2 H(+)(out)
- ModelSEED: Succinate [outside] + 2 H+ [outside] = Succinate [inside] + 2 H+ [inside]
- VMH: 2 h [extracellular] + Succinate [extracellular] => 2 h [cytosol] + Succinate [cytosol]
- VMH: 2 h [periplasm] + Succinate [periplasm] => 2 h [cytosol] + Succinate [cytosol]

Names: Succinate transport via proton symport (2 H); Succinate transport via proton symport (2 H) (periplasm); succinate:proton symport; TRANS-RXN-121.cp; succinate transport via proton symport (2 H); SUCCt2_2

Source identifiers: BiGG SUCCt2_2, BiGG SUCCt2_2pp, MetaCyc TRANS-RXN-121, Rhea 29303, ModelSEED rxn09269, ModelSEED rxn10154, VMH SUCCt2_2, VMH SUCCt2_2pp
MetaNetX MNXR104620
